Curated chemical-gene interactions, Comparative Toxicogenomics Database
Organism: Rattus norvegicus

The compound binds to protein:
- Afp (PMID 23013281)
- Ar (PMID 14565775)

Interactions in context:
- CYP1A1 protein results in increased hydroxylation of the compound (PMID 15863696)
- CYP1A2 protein results in increased hydroxylation of the compound (PMID 15863696)
- CYP2C6 protein results in increased hydroxylation of the compound (PMID 15863696)
- CYP3A23-3A1 protein results in increased hydroxylation of the compound (PMID 15863696)
- [PTGR1 protein co-treated with NADP] affects the reduction of the compound (PMID 11524419)

Compound: Chalcone (MeSH D002599)
